glycerate dehydrogenase (EC 1.1.1.29): catalytic mechanism

D-Glycerate dehydrogenase (GDH) catalyses the NADH-dependent reduction of hydroxypyruvate to D-glycerate. In the species Hyphomicrobium methylovorum, GDH operates in a specialised serine pathway in which formaldehyde is assimilated into cellular material. This enables methyltrophic bacteria to utilise one carbon compounds as sole sources of carbon and energy.
Reference protein: Glycerate dehydrogenase,  (P36234) of Hyphomicrobium methylovorum
Reaction: NADH(2-) (CHEBI:57945) + hydron (CHEBI:15378) + 3-hydroxypyruvate (CHEBI:17180) => D-glycerate (CHEBI:16659) + NAD(1-) (CHEBI:57540)

Catalytic residues:
- Arg241 (Arg240 in PDB 1gdh chain A, CATH 3.40.50.720): electrostatic stabiliser
- Glu270 (Glu269 in PDB 1gdh chain A, CATH 3.40.50.720): electrostatic stabiliser
- His288 (His287 in PDB 1gdh chain A): proton acceptor, proton donor

Mechanism proposal 1 (rating 3 of 3): The enzyme catalyses the hydride transfer from the NADH cofactor to the carbonyl of the hydroxypyruvate substrate, forming D-glycerate. The reduction is stereospecific, with the NADH cofactor orientated in such a way that the hydride is transferred to the Si face of the hydroxypyruvate substrate, forming only the D-glycerate isomer. The reaction is thought to involve a gaunidinium group and an imidazole ring coupled to a carboxylate side chain, where the histadine imidazole acts as a general acid towards the substrate and the arginine gaunidinium interacts with the substrate carboxylate group, orientating the substrate within the active site.
Step 1. There is nucleophilic attack of a hydride from NADH to the reactive carbon of hydroxypyruvate. The si face of hydroxypyruvate is attacked to form D-glycerate. A proton is transferred from protonated His287 to the forming alkoxide of the product.
Step 2. In an inferred reaction step His287 is reprotonated to regenerate the native state of the enzyme.
Chemical components: bimolecular nucleophilic addition, inferred reaction step, overall product formed, native state of enzyme regenerated, hydride transfer, overall reactant used, aromatic unimolecular elimination by the conjugate base, proton transfer
References: Crystal structure of a NAD-dependent d-glycerate dehydrogenase at 2·4 Å resolution (PMID:8120891)
